A KEGG ortholog group

## Pathways
  Shigellosis (map05131)

## Functional classification
  KEGG Orthology (KO) > Brite Hierarchies > Protein families: genetic information processing > Membrane trafficking
  KEGG Orthology (KO) > Brite Hierarchies > Protein families: genetic information processing > Mitochondrial biogenesis
  Membrane trafficking > Autophagy > Other autophagy associated proteins > Others
  Mitochondrial biogenesis > Mitochondrial quality control factors > Mitophagy factors > Other mitophagy factors

The ortholog described above: tectonin beta-propeller repeat-containing protein 1
KEGG ortholog K17988
Symbol: TECPR1

## Genes in model organisms
  Homo sapiens (human): TECPR1
  Mus musculus (house mouse): Tecpr1
  Drosophila melanogaster (fruit fly): Pex23
  Caenorhabditis elegans (nematode): T01H3.2
  Rattus norvegicus (rat): Tecpr1
  Danio rerio (zebrafish): tecpr1b, tecpr1a

## Cross-references
  GO: 0032266

## References
  Ogawa M and Sasakawa C. The role of Tecpr1 in selective autophagy as a cargo receptor. Autophagy 7:1389-91 (2011) doi:10.4161/auto.7.11.17151
  Ogawa M et al. A Tecpr1-dependent selective autophagy pathway targets bacterial pathogens. Cell Host Microbe 9:376-89 (2011) doi:10.1016/j.chom.2011.04.010
